MNXR186208: chitosanase

Reaction: Chitosan + H2O = Chitosan-fragments
Not balanced or not checked.
EC numbers: 3.2.1.132 (chitosanase)

The same reaction in each source database:
- ModelSEED rxn45278: H2O + Chitosan = Chitosan-fragments
